Biosynthesis of salivaricin G32 in Streptococcus salivarius

Organism: Streptococcus salivarius (NCBI taxon 1304)
Biosynthetic class: ribosomal, RiPP (RiPP type Lanthipeptide)
Locus: JN831266.1
Annotation: completeness unknown, quality questionable.

Compounds
- salivaricin G32

Genes, in cluster order
- AFB74478.1 (162 aa, - strand): putative response regulator. predicted role: regulatory
- AFB74479.1 (49 aa, + strand): salivaricin G32. predicted role: biosynthetic, additional; domains L_biotic_A, leader_d
- AFB74480.1 (49 aa, + strand): salivaricin G32. predicted role: biosynthetic, additional; domains L_biotic_A, leader_d
- AFB74481.1 (52 aa, + strand): SlnA1 putative lantibiotic-like protein. predicted role: biosynthetic, additional; domains L_biotic_A
- AFB74482.1 (301 aa, + strand): putative lantibiotic modification enzyme. predicted role: biosynthetic, additional; domains DUF4135

References: PMID 22567013